M_trehalose_keto_mycolate__1_cyclopropanated_rings (cpd16255) in ModelSEED biochemistry

formula C98H189O18P, charge -3, mass 1684.0

Synonyms: M_trehalose_keto_mycolate_1_cyclopropanated_rings

Formed in:
- M_trehalose_keto_mycolate_phosphate_1_cyclopropanated_rings <=> Phosphate + M_trehalose_keto_mycolate__1_cyclopropanated_rings (rxn11372)
Consumed in:
- M_trehalose_mycolate___2_cyclopropanated_rings + M_trehalose_keto_mycolate__1_cyclopropanated_rings <=> TRHL + trehalose dimycolate (alpha mycolate+ketomycolate) (rxn11376)